Pathway figure: PRP-17 and the pre-mRNA splicing pathway are preferentially required for the proliferation versus meiotic development decision and germline sex determination in Caenorhabditis elegans
Paper: PRP-17 and the pre-mRNA splicing pathway are preferentially required for the proliferation versus meiotic development decision and germline sex determination in Caenorhabditis elegans. Jessica Amrozowicz Kerins, et al. Dev Dyn. ;239(5):1555-1572. PMC3097115, F6
Candidate Caenorhabditis elegans genes, from OCR of the figure and alias matching: gld-1, gld-2, fog-2, gld-3, tra-2, nos-3, fem-1, fog-1, fog-3, fem-2, fem-3, tra-3, prp-17, fbf-1, fbf-2

Caption: Positive interactions are depicted with arrows, while negative interactions are depicted with T-bars. Proteins are shown in capital letters; gene names are shown in lower case italics. (A) The core GLP-1 Notch signaling pathway shown with the downstream GLD-1 and GLD-2 pathways that promote entry into meiosis (; ). PRP-17 and other C. elegans splicing factor orthologs promote meiotic development by positively regulating the GLD-1 pathway through the splicing of mRNAs of genes that function in this pathway. Because the relevant direct splicing targets of PRP-17/ spliceosome have not yet been identified, we show general positive regulation on the GLD-1 pathway as a whole. (B) The core germline sex determination pathway in C. elegans (). In hermaphrodites GLD-1 and FOG-2 act to promote spermatogenesis by repression of tra-2 mRNA in early larvae; the switch to oogenesis occurs upon repression of fem-3 mRNA and derepression of tra-2 mRNA in late larvae. PRP-17 and other splicing factor orthologs may promote the oocyte fate in C. elegans germline sex determination via splicing of the mRNA of an unknown gene (or genes) X, which functions as a translational repressor of fem-3 mRNA during hermaphrodite oogenesis. In (A), PRP-17 and the splicing factors have been placed downstream of GLP-1 signaling as triple mutants of glp-1 null, gld-3 null with prp-17, mog-1 or mog-6 mutations (described here) and teg-4 () are tumorous, demonstrating that glp-1 activity is not required for the overproliferation phenotype. Previous work indicated that the GLD-2 polyA polymerase and the GLD-3 Bicaudal-C related RNA binding protein function together to promote entry into meiosis (; ; ; and ). Therefore, we were surprised to find that the gld-2(q497) prp-17(oz273); glp-1(q175) triple mutant is not tumorous, but rather has the glp-1 premature meiotic entry phenotype, with similar results in triple mutants with mog-1 and mog-6 (data not shown) as well as for teg-4 (). There are other situations where gld-2 and gld-3 do not behave identically in the proliferation versus meiosis decision. gld-3(q730) has a stronger meiotic entry defect in combination with gld-1 or nos-3 null alleles than does gld-2(q497) (; and ). The genetic behavior of the pas-5 proteasome subunit shows a similar set of interactions with gld-2, gld-3 and glp-1 as the splicing factor mutants: the pas-5; gld-3; glp-1 mutant is tumorous while gld-2 pas-5; glp-1 mutant shows the glp-1 premature meiotic entry phenotype (). How might GLD-2 and GLD-3 function together yet display some different genetic behaviors? One possibility is that GLD-3 may have a separate function, outside of its role with GLD-2, in promoting entry into meiosis, possibly in the proposed third pathway that acts in parallel to the GLD-1 and GLD-2 pathways (). Alternatively, although the gld-2(q497) allele used these experiments is a stop mutation (), it may not fully eliminate gld-2 activity. In contrast, the gld-3(q730) allele is a deletion that likely eliminates all gld-3 activity. While the reasons for differences in behavior of gld-2 and gld-3 remain to be resolved, the finding that the tumorous phenotype of the gld-3 null with splicing factor mutants is independent of glp-1 activity strongly supports the proposal that the splicing factors function, at least in part, downstream of GLP-1 signaling.
